# Selenoprotein S (gene SELS, UniProt Q2KI76, BMDBP01620)

Organism: Bos taurus
Type: enzyme
General function: Involved in selenium binding
Specific function: Involved in the degradation process of misfolded endoplasmic reticulum (ER) luminal proteins. Participates in the transfer of misfolded proteins from the ER to the cytosol, where they are destroyed by the proteasome in a ubiquitin-dependent manner. Probably acts by serving as a linker between DERL1, which mediates the retrotranslocation of misfolded proteins into the cytosol, and the ATPase complex VCP, which mediates the translocation and ubiquitination (By similarity).

## Associated metabolites
Selenium; Selenocysteine